Organism: Homo sapiens
Source: CollecTRI2
Regulator class: candidate transcription cofactor
Content: signed links from curated resources and from text mining of abstracts (ExTRI2); counts in brackets are statements of an increase or a decrease

Activated targets (11):
- AKT1 (AKT serine/threonine kinase 1): ExTRI2 (2 up, 1 down); PMID 32181526, 35790271, 23263657, 25450385
- BIRC3 (baculoviral IAP repeat containing 3): ExTRI2; PMID 29207139
- CCNA1 (cyclin A1): ExTRI2; PMID 29207139
- CTLA4 (cytotoxic T-lymphocyte associated protein 4): ExTRI2; PMID 37077419
- CTNNB1 (catenin beta 1): ExTRI2; PMID 29207139
- IL10 (interleukin 10): ExTRI2; PMID 37747823
- IRAK2 (interleukin 1 receptor associated kinase 2): ExTRI2; PMID 29207139
- MRC1 (mannose receptor C-type 1): ExTRI2 (2 up, 0 down); PMID 37747823
- NFASC (neurofascin): ExTRI2; PMID 25450385
- TRAF2 (TNF receptor associated factor 2): ExTRI2; PMID 29151113
- WNT1 (Wnt family member 1): ExTRI2; PMID 29207139

Repressed targets (1):
- RELA (RELA proto-oncogene, NF-kB subunit): GOA; PMID 18212740

Targets with no sign in the literature, given a positive sign by the database's default rules (2):
- BTRC (beta-transducin repeat containing E3 ubiquitin protein ligase): ExTRI2; PMID 14674885
- UBE2M (ubiquitin conjugating enzyme E2 M): ExTRI2; PMID 14674885

Regulator: CPNE1 (copine 1)
